Sugeonol
KEGG compound C17504

[Properties]
* Formula: C15H22O2
* Exact mass: 234.162
* Mol weight: 234.334

[Classification]
* Lipids > PR  Prenol lipids > PR01 Isoprenoids > PR0103 C15 isoprenoids (sesquiterpenes) > PR010345 Patchoulane sesquiterpenoids

[Cross-references]
* PubChem: 96023850
* ChEBI: 81140
* NIKKAJI: J2.788.856I
